Richards2016 - Genome-scale metabolic reconstruction of Methanococcus maripaludis (iMR539) (BioModels BIOMD0000001099): Coenzyme A Biosynthesis
Organism: Methanococcus maripaludis
14 reactions and 9 genes.

- NADP + 2,3-Dihydroxy-3-methylvalerate <=> H+ + NADPH + (R)-3-Hydroxy-3-methyl-2-oxopentanoate in the cytosol. (R)-2,3-Dihydroxy-3-methylpentanoate:NADP+ oxidoreductase (EC 1.1.1.86), encoded by MMP0654.
- 2-Aceto-2-hydroxybutanoate <=> (R)-3-Hydroxy-3-methyl-2-oxopentanoate in the cytosol. (S)-2-Aceto-2-hydroxybutanoate:NADP+ oxidoreductase (isomerizing) (EC 1.1.1.86, 5.4.99.3), encoded by MMP0654.
- H+ + NADPH + ALCTT <=> NADP + 2,3-Dihydroxy-isovalerate in the cytosol. 2,3-Dihydroxy-3-methylbutanoate:NADP+ oxidoreductase (isomerizing) (EC 1.1.1.86), encoded by MMP0654.
- NADP + 2,3-Dihydroxy-isovalerate <=> H+ + NADPH + 2-Oxo-3-hydroxyisovalerate in the cytosol. (R)-2,3-Dihydroxy-3-methylbutanoate:NADP+ oxidoreductase (EC 1.1.1.86), encoded by MMP0654.
- NADP + Pantoate <=> H+ + NADPH + 2-Dehydropantoate in the cytosol. (R)-Pantoate:NADP+ 2-oxidoreductase (EC 1.1.1.169), encoded by MMP0672 or MMP0654.
- H2O + 3-Methyl-2-oxobutanoate + 5,10-Methylenetetrahydromethanopterin <=> H4MPT + 2-Dehydropantoate in the cytosol. 5,10-Methylenetetrahydromethanopterin 3-Methyl-2-oxobutanoate methyltransferase, no gene assigned.
- H+ + L-Aspartate => CO2 + beta-Alanine in the cytosol. L-Aspartate 1-carboxy-lyase (EC 4.1.1.11, 4.1.1.15), no gene assigned.
- ATP + Pantoate + beta-Alanine => PPi + AMP + PAN in the cytosol. (R)-Pantoate:beta-alanine ligase (AMP-forming) (EC 6.3.2.1), encoded by MMP0087.
- ATP + PAN <=> ADP + 4-phosphopantothenate in the cytosol. ATP:pantothenate 4'-phosphotransferase (EC 2.7.1.33), encoded by MMP0398.
- CTP + L-Cysteine + 4-phosphopantothenate => CMP + PPi + (R)-4'-Phosphopantothenoyl-L-cysteine in the cytosol. phosphopantothenate-cysteine ligase (EC 6.3.2.5), encoded by MMP0204 or MMP1606.
- H+ + (R)-4'-Phosphopantothenoyl-L-cysteine => CO2 + Phosphopantetheine in the cytosol. N-[(R)-4'-Phosphopantothenoyl]-L-cysteine carboxy-lyase (EC 4.1.1.36), encoded by (MMP0204 or MMP1606) and (MMP0204 or MMP1606).
- ATP + Phosphopantetheine <=> PPi + Dephospho-CoA in the cytosol. ATP:pantetheine-4'-phosphate adenylyltransferase (EC 2.7.7.3), encoded by MMP1093.
- ATP + Dephospho-CoA => CoA + ADP in the cytosol. ATP:dephospho-CoA 3'-phosphotransferase (EC 2.7.1.24), encoded by MMP1071 or MMP1282.
- ATP + L-Cysteine + 4-phosphopantothenate => PPi + (R)-4'-Phosphopantothenoyl-L-cysteine + AMP in the cytosol. (R)-4'-Phosphopantothenate:L-cysteine ligase (EC 6.3.2.5), encoded by MMP0204 or MMP1606.